3beta-hydroxy-5-androstene-7,17-dione (cpd39651) in ModelSEED biochemistry

formula C19H26O3, charge 0; SMILES C[C@]12CC[C@H](O)C=C1CC(=O)[C@@H]1[C@@H]2CC[C@]2(C)C(=O)CC[C@@H]12; InChIKey ORKFKTCTDOXFBX-GINZOMEDSA-N

Synonyms: 3beta-hydroxyandrost-5-ene-7,17-dione; 5-androsten-3beta-ol-7,17-dione; 7-Keto; 7-keto-DHEA; 7-keto-dehydroepiandrosterone; 7-ketoprasterone; 7-oxo-DHEA; 7-oxo-dehydroepiandrosterone

ChEBI 183808

Formed in:
- NADP + 7alpha-OH-DHEA <=> NADPH + H+ + 3beta-hydroxy-5-androstene-7,17-dione (rxn56715)
Consumed in:
- NADPH + H+ + 3beta-hydroxy-5-androstene-7,17-dione <=> NADP + 3beta,7beta-dihydroxyandrost-5-en-17-one (rxn56717)